2-nitrophenol 2-monooxygenase
Rhea reaction RHEA:19457

Enzyme classification: EC 1.14.13.31, 2-nitrophenol 2-monooxygenase
Equation: 2-nitrophenol + 2 NADPH + O2 + 2 H(+) = catechol + nitrite + 2 NADP(+) + H2O
Left side:
- 2-nitrophenol [2-nitrophenolate]: CHEBI:57703; formula C6H4NO3, charge -1; SMILES O=[N+]([O-])c1ccccc1[O-]
- O2 [dioxygen]: CHEBI:15379; formula O2, charge 0; SMILES O=O
- 2 x NADPH [NADPH(4−)]: CHEBI:57783; formula C21H26N7O17P3, charge -4; SMILES NC(=O)C1=CN([C@@H]2O[C@H](COP(=O)([O-])OP(=O)([O-])OC[C@H]3O[C@@H](n4cnc5c(N)ncnc54)[C@H](OP(=O)([O-])[O-])[C@@H]3O)[C@@H](O)[C@H]2O)C=CC1
- 2 x H(+) [hydron]: CHEBI:15378; formula H, charge 1; SMILES [H+]
Right side:
- catechol: CHEBI:18135; formula C6H6O2, charge 0; SMILES Oc1ccccc1O
- nitrite: CHEBI:16301; formula NO2, charge -1; SMILES O=N[O-]
- H2O [water]: CHEBI:15377; formula H2O, charge 0; SMILES O
- 2 x NADP(+) [NADP(3−)]: CHEBI:58349; formula C21H25N7O17P3, charge -3; SMILES NC(=O)c1ccc[n+]([C@@H]2O[C@H](COP(=O)([O-])OP(=O)([O-])OC[C@H]3O[C@@H](n4cnc5c(N)ncnc54)[C@H](OP(=O)([O-])[O-])[C@@H]3O)[C@@H](O)[C@H]2O)c1
Reaction SMILES (left to right): O=[N+]([O-])C1=C([O-])C=CC=C1.NC(=O)C1=CN([C@@H]2O[C@H](COP(=O)([O-])OP(=O)([O-])OC[C@H]3O[C@@H](N4C=NC5=C4N=CN=C5N)[C@H](OP(=O)([O-])[O-])[C@@H]3O)[C@@H](O)[C@H]2O)C=CC1.NC(=O)C1=CN([C@@H]2O[C@H](COP(=O)([O-])OP(=O)([O-])OC[C@H]3O[C@@H](N4C=NC5=C4N=CN=C5N)[C@H](OP(=O)([O-])[O-])[C@@H]3O)[C@@H](O)[C@H]2O)C=CC1.O=O.[H+].[H+]>>OC1=C(O)C=CC=C1.O=N[O-].NC(=O)C1=CC=C[N+]([C@@H]2O[C@H](COP(=O)([O-])OP(=O)([O-])OC[C@H]3O[C@@H](N4C=NC5=C4N=CN=C5N)[C@H](OP(=O)([O-])[O-])[C@@H]3O)[C@@H](O)[C@H]2O)=C1.NC(=O)C1=CC=C[N+]([C@@H]2O[C@H](COP(=O)([O-])OP(=O)([O-])OC[C@H]3O[C@@H](N4C=NC5=C4N=CN=C5N)[C@H](OP(=O)([O-])[O-])[C@@H]3O)[C@@H](O)[C@H]2O)=C1.[H]O[H]
Status: approved, chemically balanced.
Gene Ontology function: GO:0047549 2-nitrophenol 2-monooxygenase activity
Cross-references: MetaCyc 2-NITROPHENOL-2-MONOOXYGENASE-RXN; KEGG R00828

Enzymes curated in Swiss-Prot (1 proteins, 1 organisms):
- Alcaligenes sp. (strain NyZ215): onpA, 2-nitrophenol 2-monooxygenase (A7KS54; physiological direction left-to-right; experimental; PMID:17616586, PMID:22267507)

Literature: PMID:3752997
